Relations of Homo sapiens PRR4 in Comparative Toxicogenomics Database, through Pathway Commons
Gene-to-gene relations here were derived automatically, often by joining two papers through a shared chemical. They need not mean that one gene acts on the other.

PRR4 has its expression controlled by TGFB1 [PMID 30165855].
PRR4 is affected by 17beta-estradiol [PMID 30165855]; aflatoxin B1 [PMID 27153756]; benzo[a]pyrene [PMID 17879257, 27901495]; cadmium atom [PMID 35301059]; cisplatin [PMID 27392435]; cyclosporin A [PMID 27989131]; paracetamol [PMID 26690555]; silicon dioxide [PMID 25351596]; thapsigargin [PMID 22378314]; tunicamycin [PMID 22378314].